Pathway figure: Related mechanism by which the overexpression of cyclin J in macrophages and cyclin G2 in tumor cells and macrophages regulates the tumor immune microenvironment
Paper: The roles of cell cycle proteins in regulating the tumor immune microenvironment. Qingbo Zhu, et al. Genes Dis. 2026 Jan;13(1). PMC12528906, F1
Possible Homo sapiens genes, matched automatically to the figure's text: FGFR1, LDHA, FOXP3, FOXK1, CD4, STAT1, CXCL9

Caption: The related mechanism by which the overexpression of cyclin J in macrophages and cyclin G2 in tumor cells and macrophages regulates the tumor immune microenvironment. (A) Lipopolysaccharide stimulation can induce the overexpression of cyclin J in macrophages, and cyclin J interacts with CDKs to promote the phosphorylation of FoxK1 and Drp1. In the nucleus, cyclin J reduces the nuclear localization of FoxK1 by phosphorylating it, thereby inhibiting the expression of glycolysis genes and HIF-1α. In mitochondria, cyclin J drives mitochondrial fission events through the phosphorylation of Drp1, resulting in the production of mtROS, which together inhibit the inflammatory response of macrophages. Together, these events inhibit the inflammatory response of macrophages and enhance anti-tumor immunity. (B) Cyclin G2 catalyzes tyrosine 10 phosphorylation of lactate dehydrogenase A by inhibiting FGFR1, inhibiting tumor cell glycolysis, and reducing lactic acid production. The levels of TNF-α and IFN-γare increased in the microenvironment, whereas the TGF-β and IL-10 levels are decreased. In addition, lactic acid can activate the NF-κB pathway, thereby reducing the expression of Foxp3. Foxp3 is essential for Treg development, and Tregs induce CTL dysfunction. Therefore, cyclin G2 overexpression can lead to Treg dysplasia and enhance the cytotoxicity of CTLs. In summary, cyclin G2 overexpression in tumor cells can promote the activity of immune effector cells and factors that inhibit tumor progression. (C) INF-γ can up-regulate the expression of cyclin G2 in macrophages and inhibit the interaction between PP2Ac and STAT1, thereby increasing the content of nuclear STAT1 and the expression of CXCL9. Increased secretion of CXCL9 can promote the chemotaxis of CTLs and inhibit the formation of vascular endothelial tubes, which together inhibit the progression of tumors
